SynGO synapse annotation of Rock2
Organism: Mus musculus
Type: Gene Ontology causal activity model
Rationale: Figure 9u-x. immunogold labeling in mouse cerebellum; "ROCK2 IR was observed at synapses in the cerebellar molecular layer (Fig. 9U-X; U, black arrows, near active zone; V, at presynapse only; W, at both pre- and postsynapse; X, at postsynapse only)." "ROCK2 has been shown to localize at actin clustered at postsynaptic density (PSD) (Fig. 9W and X)". Experimental description: "Normal adult mice (8-week-old C57BL/6 mice) were obtained from SLC (Japan SLC, Hamamatsu, Japan)." antibody; anti-ROCK2 antibody (1:400 dilution) (Katoh et al., 2001) PMID:11331307
Gene products: Rock2

Annotated activities:
1. activity of Rock2 [PMID 22986902]
   occurs in: postsynaptic density (part of cerebellum) [PMID 22986902]